Relations of Homo sapiens KCNQ1 in PathBank, through Pathway Commons
These relations were computed from reaction records, so a cited paper may support only one of the underlying steps.

KCNQ1 catalyses a step that follows the step catalysed by SLC12A1 [PMID 7629105, 8640224, 9023774, 9230439, 9452476, 9831708 and 53 more].
KCNQ1 catalyses a step that precedes the step catalysed by SLC12A1 [PMID 7629105, 8640224, 9023774, 9230439, 9355073, 9452476 and 55 more].